Organism: Shewanella halifaxensis (strain HAW-EB4)

Member: 7-cyano-7-deazaguanine synthase, gene queC (Shal_1935), UniProt B0TSC0, EC 6.3.4.20
  7-carboxy-7-carbaguanine + NH4(+) + 2 ATP => 7-cyano-7-carbaguanine + 2 AMP + 2 diphosphate + 2 H(+) [RHEA:27982]
  7-carboxy-7-carbaguanine + ATP + H(+) => 7-carboxyadenylyl-7-carbaguanine + diphosphate [RHEA:85175]
  7-carboxyadenylyl-7-carbaguanine + NH4(+) => 7-amido-7-carbaguanine + AMP + 2 H(+) [RHEA:85179]
  7-amido-7-carbaguanine + ATP => 7-iminomethyladenylyl-7-carbaguanine + diphosphate [RHEA:85183]
  7-iminomethyladenylyl-7-carbaguanine => 7-cyano-7-carbaguanine + AMP + H(+) [RHEA:85187]
  Cofactors: Zn(2+)
  Function: Catalyzes the ATP-dependent conversion of 7-carboxy-7-deazaguanine (CDG) to 7-cyano-7-deazaguanine (preQ(0)).
  Evidence for the pathway: by sequence model

Pathway: 7-cyano-7-deazaguanine biosynthesis (purine metabolism) in Shewanella halifaxensis (strain HAW-EB4).
